MNXR203303: reaction in the MetaNetX namespace

Reaction: acetyl-CoA (MNXM1104266) + hancockiamide G (MNXM1411847) = hancockiamide C (MNXM1403195) + H(+) (MNXM1) + CoA (MNXM727276)
Mass and charge balanced.
Compounds:
- acetyl-CoA (MNXM1104266; chebi:57288), C23H34N7O17P3S, charge -4, SMILES CC(=O)SCCNC(=O)CCNC(=O)[C@H](O)C(C)(C)COP(=O)([O-])OP(=O)([O-])OC[C@H]1O[C@@H](N2C=NC3=C2N=CN=C3N)[C@H](O)[C@@H]1OP(=O)([O-])[O-]
- hancockiamide G (MNXM1411847; chebi:231789), C29H31N2O4, charge 1, SMILES COC1=C2OCOC2=CC(C[C@H]2C[NH2+][C@@H](CC3=CC=CC=C3)CN2C(=O)/C=C/C2=CC=CC=C2)=C1
- hancockiamide C (MNXM1403195; chebi:221693), C31H32N2O5, charge 0, SMILES COC1=C2OCOC2=CC(C[C@H]2CN(C(C)=O)[C@@H](CC3=CC=CC=C3)CN2C(=O)/C=C/C2=CC=CC=C2)=C1
- H(+) (MNXM1; mnx:PROTON), H, charge 1, SMILES [H+]
- CoA (MNXM727276; chebi:57287), C21H32N7O16P3S, charge -4, SMILES CC(C)(COP(=O)([O-])OP(=O)([O-])OC[C@H]1O[C@@H](N2C=NC3=C2N=CN=C3N)[C@H](O)[C@@H]1OP(=O)([O-])[O-])[C@@H](O)C(=O)NCCC(=O)NCCS

The same reaction in each source database:
- Rhea 81143: hancockiamide G + acetyl-CoA = hancockiamide C + CoA + H(+)
